Relations of Homo sapiens OR6K3 in Comparative Toxicogenomics Database, through Pathway Commons
Pathway Commons computed the links between genes from records about chemicals. Many just mean that two genes share a chemical or a treatment in the cited papers.

OR6K3 is affected by CGP 52608 [PMID 28238834]; Resveratrol [PMID 23557933]; aflatoxin B1 [PMID 27153756]; benzo[a]pyrene [PMID 27901495].
OR6K3 is in a complex with RORA.